Organism: Methanococcus maripaludis (strain C7 / ATCC BAA-1331)

Sub-pathway: D-ribose 5-phosphate from D-ribulose 5-phosphate (non-oxidative stage)
Step 1 of 1: Ribose-5-phosphate isomerase A, gene rpiA (MmarC7_0436), UniProt A6VGC9, EC 5.3.1.6
  aldehydo-D-ribose 5-phosphate = D-ribulose 5-phosphate [RHEA:14657]
  Evidence for the pathway: by sequence model

Sub-pathway: D-glyceraldehyde 3-phosphate and beta-D-fructose 6-phosphate from D-ribose 5-phosphate and D-xylulose 5-phosphate (non-oxidative stage)
Step 2 of 3: Transaldolase, gene tal (MmarC7_0553), UniProt A6VGP5, EC 2.2.1.2
  D-sedoheptulose 7-phosphate + D-glyceraldehyde 3-phosphate = D-erythrose 4-phosphate + beta-D-fructose 6-phosphate [RHEA:17053]
  Location: Cytoplasm
  Evidence for the pathway: by sequence model

Pathway: pentose phosphate pathway (carbohydrate degradation) in Methanococcus maripaludis (strain C7 / ATCC BAA-1331).
